Organism: Lactococcus lactis subsp. lactis Il1403
Source: RegPrecise 3
Regulator type: RNA regulatory element
Size: 3 genes in 1 operons
Method: comparative genomics reconstruction; positions are relative to the first gene's start codon

Regulated operons:
- infC-rpmI-rplT. Element: AGTTGAAAAGCAGAA... at -213 (score 80.3). Genes: infC (L95240): Translation initiation factor 3; rpmI (L0430): LSU ribosomal protein L35p; rplT (L0416): LSU ribosomal protein L20p.

Regulon: L20_leader regulon
Biological process: Ribosome biogenesis
Regulator family: RF00558
Regulog: L20_leader - Streptococcaceae
